MNXR115836: DIGLUCO-DOCOSANOATE-ACETYLATION-RXN.c

Reaction: acetyl-CoA (MNXM1104266) + 13-sophorosyloxydocosanoic acid (MNXM8020) = H(+) (MNXM1) + 13-[O(2')-beta-D-glucopyranosyl-beta-D-glucopyranosyloxy]docosanoate O(6'')-acetate (MNXM6639) + CoA (MNXM727276)
Mass and charge balanced.
EC numbers: 2.3.1; 2.3.1.-

The same reaction in each source database:
- MetaCyc DIGLUCO-DOCOSANOATE-ACETYLATION-RXN: sophorosyloxydocosanoate + acetyl-CoA = 13-[O(2')-beta-D-glucopyranosyl-beta-D-glucopyranosyloxy]docosanoate O(6'')-acetate + coenzyme A
- ModelSEED rxn19481 (DIGLUCO-DOCOSANOATE-ACETYLATION-RXN.c): Acetyl-CoA + 13-Sophorosyloxydocosanoic acid = CoA + 13-[O(2')-beta-D-glucopyranosyl-beta-D-glucopyranosyloxy]docosanoate O(6'')-acetate
